Organism: Pseudomonas aeruginosa UCBPP-PA14
EC: 4.6.1.12
Copies in the complex: 3

Function:
Involved in the biosynthesis of isopentenyl diphosphate (IPP) and dimethylallyl diphosphate (DMAPP), two major building blocks of isoprenoid compounds. Catalyzes the conversion of 4-diphosphocytidyl-2-C-methyl-D-erythritol 2-phosphate (CDP-ME2P) to 2-C-methyl-D-erythritol 2,4-cyclodiphosphate (ME-CPP) with a corresponding release of cytidine 5-monophosphate (CMP).

Reactions catalysed:
2-phospho-4-(cytidine 5'-diphospho)-2-C-methyl-D-erythritol => Cytidine monophosphate +  2-C-Methyl-D-erythritol-2,4-cyclodiphosphate

Enzyme or complex:  2C-methyl-D-erythritol 2,4-cyclodiphosphate synthase (2-C-methyl-D-erythritol 2,4-cyclodiphosphate synthase, ispF, UniProt Q02R99)